Reaction: diphosphate (MNXM11) + geranylgeranyl chlorophyll b (MNXM18048) = 2 H(+) (MNXM1) + (2E,6E,10E)-geranylgeranyl diphosphate (MNXM728266) + chlorophyllide b (MNXM741349)
Mass and charge balanced.
Compounds:
- diphosphate (MNXM11; chebi:33019), HO7P2, charge -3, SMILES [H]OP(=O)([O-])OP(=O)([O-])[O-]
- geranylgeranyl chlorophyll b (MNXM18048; metacycM:CPD-7013), C55H64MgN4O6, charge 0, SMILES C=CC1=C2C=C3C(C=O)=C(CC)C4=N3~[Mg]35N2C(=C1C)C=C1[C@@H](C)[C@H](CCC(=O)OC/C=C(\C)CC/C=C(\C)CC/C=C(\C)CCC=C(C)C)C(=N1~3)C1=C2C(=C(C)C(=C4)N25)C(=O)[C@@H]1C(=O)OC
- H(+) (MNXM1; mnx:PROTON), H, charge 1, SMILES [H+]
- (2E,6E,10E)-geranylgeranyl diphosphate (MNXM728266; chebi:58756), C20H33O7P2, charge -3, SMILES CC(C)=CCC/C(C)=C/CC/C(C)=C/CC/C(C)=C/COP(=O)([O-])OP(=O)([O-])[O-]
- chlorophyllide b (MNXM741349; metacycM:CPD-7014), C35H30MgN4O6, charge -2, SMILES C=CC1=C2C=C3C(C=O)=C(CC)C4=N3~[Mg]35N2C(=C1C)C=C1[C@@H](C)[C@H](CCC(=O)[O-])C(=N1~3)C1=C2C(=C(C)C(=C4)N25)C(=O)[C-]1C(=O)OC

The same reaction in each source database:
- MetaCyc: chlorophyllide b + geranylgeranyl diphosphate + 2 H+ => geranylgeranyl chlorophyll b + diphosphate

Names: chlorophyll synthase
EC numbers: 2.5.1.62 (chlorophyll synthase)
Source identifiers: MetaCyc RXN-7673
MetaNetX MNXR121996
